MNXR169611: reaction in the MetaNetX namespace

Reaction: reduced [NADPH--hemoprotein reductase] (MNXM1090405) + (4Z,7Z,10Z,13Z,16Z,19Z)-docosahexaenoate (MNXM7161) + O2 (MNXM735438) = oxidized [NADPH--hemoprotein reductase] (MNXM1090406) + 10,11-epoxy-(4Z,7Z,13Z,16Z,19Z)-docosapentaenoate (MNXM33024) + H2O (WATER)
Not balanced or not checked.
Compounds:
- reduced [NADPH--hemoprotein reductase] (MNXM1090405; rheaG:11964)
- (4Z,7Z,10Z,13Z,16Z,19Z)-docosahexaenoate (MNXM7161; chebi:77016), C22H31O2, charge -1, SMILES CC/C=C\C/C=C\C/C=C\C/C=C\C/C=C\C/C=C\CCC(=O)[O-]
- O2 (MNXM735438; chebi:15379), O2, charge 0, SMILES O=O
- oxidized [NADPH--hemoprotein reductase] (MNXM1090406; rheaG:11965)
- 10,11-epoxy-(4Z,7Z,13Z,16Z,19Z)-docosapentaenoate (MNXM33024; chebi:133934), C22H31O3, charge -1, SMILES CC/C=C\C/C=C\C/C=C\CC1OC1C/C=C\C/C=C\CCC(=O)[O-]
- H2O (WATER; mnx:WATER), H2O, charge 0, SMILES [H]O[H]

The same reaction in each source database:
- Rhea 51092: (4Z,7Z,10Z,13Z,16Z,19Z)-docosahexaenoate + reduced [NADPH--hemoprotein reductase] + O2 = 10,11-epoxy-(4Z,7Z,13Z,16Z,19Z)-docosapentaenoate + oxidized [NADPH--hemoprotein reductase] + H2O + H(+)
